Curated chemical-gene interactions, Comparative Toxicogenomics Database
Organism: Homo sapiens

The compound results in decreased expression of protein:
- CCNA2, TYMS (PMID 10225456)
- CXCL8 (PMID 19142034)
- MET (PMID 9932610)

The compound results in increased expression of mRNA:
- CDKN1A, CDKN1B (PMID 10225456)
- RARB (PMID 19142034)

The compound results in increased expression of protein:
- CDKN1A, CDKN1B (PMID 10225456)
- FAS (PMID 17436592)

The compound results in increased activity of protein:
- CASP3, CASP8 (PMID 17436592)

The compound results in decreased expression of mRNA:
- MET (PMID 9932610)

The compound results in increased phosphorylation of protein:
- RB1 (PMID 10225456)

Interactions in context:
- the compound inhibits the reaction [HGF protein results in increased expression of MET protein] (PMID 9932610)

Effects on cell and tissue processes:
- the compound results in increased negative regulation of DNA-binding transcription factor activity, in Hepatocytes, Cell Line, Tumor (PMID 19142034)
- the compound results in increased negative regulation of G1/S transition of mitotic cell cycle, in Pancreas, Cell Line, Tumor (PMID 10225456)
- the compound results in increased positive regulation of apoptotic DNA fragmentation, in Pancreas, Cell Line, Tumor (PMID 10225456)
- the compound results in increased positive regulation of apoptotic process, in Colon, Cell Line, Tumor (PMID 17436592)
- the compound results in increased positive regulation of apoptotic process, in Hepatocytes, Cell Line, Tumor (PMID 9932610)
- the compound results in decreased positive regulation of cell population proliferation, in Pancreas, Cell Line, Tumor (PMID 10225456)
- the compound results in increased positive regulation of retinoic acid receptor signaling pathway, in Hepatocytes, Cell Line, Tumor (PMID 19142034)
- [the compound results in increased positive regulation of retinoic acid receptor signaling pathway] which results in increased expression of RARB mRNA, in Hepatocytes, Cell Line, Tumor (PMID 19142034)

Compound: TAC 101 (MeSH C112689)
